Methylglyoxal degradation in Microcystis aeruginosa (strain NIES-843 / IAM M-2473)

Class: Secondary metabolite metabolism

Sub-pathway: (R)-lactate from methylglyoxal
Step 2 of 2: Hydroxyacylglutathione hydrolase, gene gloB (MAE_49310), UniProt B0JW10, EC 3.1.2.6
  an S-(2-hydroxyacyl)glutathione + H2O = a 2-hydroxy carboxylate + glutathione + H(+) [RHEA:21864]
  Cofactors: Zn(2+)
  Evidence for the pathway: by sequence model
